HisR regulon
Roseburia intestinalis L1-82, RegPrecise 3

Biological process: Histidine biosynthesis
Effector: Histidine
Regulator family: TrpR
Regulator locus tag: ROSINTL182_04526
Regulog: HisR - Clostridia-3
Regulator type: Transcription factor
Regulation mode: repressor
Size: 3 genes in 2 operons
Method: comparative genomics reconstruction; positions are relative to the first gene's start codon

Regulated operons:
Operon hisZ-hisG
  Site: CAAGGTAGCACACTAAAGTG at -89 (score 5.1)
  hisZ (ROSINTL182_03943): ATP phosphoribosyltransferase regulatory subunit (EC 2.4.2.17)
  hisG (ROSINTL182_03944): ATP phosphoribosyltransferase catalytic subunit (EC 2.4.2.17)
Operon hisR
  Site: AACTTTAATATGCTAAAATG at -75 (score 5.6)
  hisR (ROSINTL182_04526): Predicted histidine repressor, TrpR family
